Reaction: UMP (MNXM1104823) + 2 H(+) (MNXM1) + H2O (WATER) = alpha-D-ribofuranose 5-phosphate (MNXM1363910) + uracil (MNXM1368456)
Mass and charge balanced.
Compounds:
- UMP (MNXM1104823; chebi:57865), C9H11N2O9P, charge -2, SMILES O=C1C=CN([C@@H]2O[C@H](COP(=O)([O-])[O-])[C@@H](O)[C@H]2O)C(=O)N1
- H(+) (MNXM1; mnx:PROTON), H, charge 1, SMILES [H+]
- H2O (WATER; mnx:WATER), H2O, charge 0, SMILES [H]O[H]
- alpha-D-ribofuranose 5-phosphate (MNXM1363910; chebi:18189), C5H11O8P, charge 0, SMILES O=P(O)(O)OC[C@H]1O[C@H](O)[C@H](O)[C@@H]1O
- uracil (MNXM1368456; chebi:17568), C4H4N2O2, charge 0, SMILES O=C1C=CNC(=O)N1

The same reaction in each source database:
- KEGG: UMP + H2O <=> Uracil + D-Ribose 5-phosphate
- Rhea: UMP + H2O = D-ribose 5-phosphate + uracil

Names: uridine 5'-monophosphate phosphoribohydrolase; pyrimidine-5'-nucleotide nucleosidase
EC numbers: 3.2.2.10 (pyrimidine-5'-nucleotide nucleosidase)
Source identifiers: KEGG R12955, Rhea 52704
MetaNetX MNXR169915
